PHO11 (SGD:S000000094)
GO-CAM causal activity model. Organism: Saccharomyces cerevisiae S288C.

Annotated activities:
- PHO11 has acid phosphatase activity; input 1-naphthyl dihydrogen phosphate [direct assay: PMID 8817921]
- PHO11 acts in phosphate-containing compound metabolic process [author statement supported by traceable reference: PMID 11102525]
Other statements:
- PHO11 (located in cell periphery) [high throughput direct assay: PMID 26928762]
- PHO11 (located in extracellular region) [direct assay: PMID 8817921]